Organism: Edwardsiella ictaluri (strain 93-146)

Member: tRNA (guanine-N(7)-)-methyltransferase, gene trmB (NT01EI_0273), UniProt C5BCF2, EC 2.1.1.33
  guanosine(46) in tRNA + S-adenosyl-L-methionine = N(7)-methylguanosine(46) in tRNA + S-adenosyl-L-homocysteine [RHEA:42708]
  Evidence for the pathway: by sequence model

Pathway: N(7)-methylguanine-tRNA biosynthesis (trna modification) in Edwardsiella ictaluri (strain 93-146).
